Increased fat mass leads to Increased, recruitment of inflammatory cells
Key event relationship 2876, AOP-Wiki
Upstream event: Increased fat mass
Downstream event: Increased, recruitment of inflammatory cells

Part of:
- ERa inactivation alters AT expansion and functions and leads to insulin resistance and metabolically unhealthy obesity (AOP 493)